# St3gal3, ST3 beta-galactoside alpha-2,3-sialyltransferase 3 (Mus musculus)

Lipid-related gene in the LIPID MAPS Proteome Database (LMP002855). Gene ID 20441. UniProt P97325, Q9CZ48.

Synonyms: ST3GalIII; ST3N; Siat3; Siat6
Alternate names: CMP-N-acetylneuraminate-beta-1,4-galactoside alpha-2,3-sialyltransferase; alpha 2,3-ST 3; sialyltransferase 3; beta-galactoside alpha-2,3-sialyltransferase 3; N-acetyllactosaminide alpha-2,3-sialyltransferase; gal beta-1,3(4) GlcNAc alpha-2,3 sialyltransferase; sialyltransferase 6 (N-acetyllacosaminide alpha 2,3-sialyltransferase)
Map Location: 4 4 D1
EC Number: 2.4.99.6
Catalytic Activity: CMP-N-acetylneuraminate + beta-D-galactosyl- (1->4)-N-acetyl-D-glucosaminyl-glycoprotein = CMP + alpha-N- acetylneuraminyl-(2->3)-beta-D-galactosyl-(1->4)-N-acetyl-D- glucosaminyl-glycoprotein.
Function: Catalyzes the formation of the NeuAc-alpha-2,3-Gal-beta- 1,4-GlcNAc-, NeuAc-alpha-2,3-Gal-beta-1,3-GlcNAc- or NeuAc-alpha- 2,3-Gal-beta-1,3-GalNAc- sequences found in terminal carbohydrate groups of glycoproteins and glycolipids. The highest activity is toward Gal-beta-1,3-GlcNAc and the lowest toward Gal-beta-1,3- GalNAc.
Pathway: Protein modification; protein glycosylation.
Similarity: Belongs to the glycosyltransferase 29 family. {ECO:0000305}.
Subcellular Location: Membrane; Single-pass type II membrane protein. Golgi apparatus, Golgi stack membrane; Single-pass type II membrane protein.
Tissue Specificity: Found in all tissues tested. High expression found in brain, liver, kidney, colon, heart and spleen.
KEGG pathways: Glycosaminoglycan biosynthesis - keratan sulfate; Other types of O-glycan biosynthesis
Reactome pathways: Keratan sulfate biosynthesis; Pre-NOTCH Processing in Golgi
GO function: beta-galactoside (CMP) alpha-2,3-sialyltransferase activity (IDA); N-acetyllactosaminide alpha-2,3-sialyltransferase activity (IEA)
GO process: protein glycosylation (IDA); sialylation (IDA)
GO component: integral component of Golgi membrane (IEA)
Domains: Glycosyl transferase, family 29; Sialyltransferase